pyruvoyl group formation from L-serine

Organisms with evidence: not recorded in this copy
Source: MetaCyc
The source copy stores no step order; order and directions below are inferred from shared metabolites.

Reaction steps:
1. a [protein]-X-Ser => a [protein]-oxyoxazolidine intermediate + H+ (RXN-20653)
   no enzyme is linked to this step in the database
2. a [protein]-oxyoxazolidine intermediate + 2 H+ => a [protein]-ester intermediate (RXN-20656)
   no enzyme is linked to this step in the database
3. a [protein]-ester intermediate => a (2-aminoprop-2-enoyl)-[protein] + a [protein] C-terminal amino acid + H+ (RXN-20654)
   no enzyme is linked to this step in the database
4. a (2-aminoprop-2-enoyl)-[protein] + H2O => a pyruvoyl-[protein] + ammonium (RXN-20655)
   no enzyme is linked to this step in the database

Identifier: PWY-8057
Pathway class: Enzyme Cofactor Biosynthesis; Protein Modification
Expected taxonomic range: Eukaryota; Bacteria
